TEMPO
organism not stated, Comparative Toxicogenomics Database, MeSH C003959

TEMPO results in decreased susceptibility to protein:
- TNF (PMID 14675044)
